Curated chemical-gene interactions, Comparative Toxicogenomics Database
Organism: Homo sapiens

The compound results in decreased activity of protein:
- HSF1 (PMID 34170685)

Interactions in context:
- the compound inhibits the reaction [[8-((4-chlorophenyl)thio)cyclic-3',5'-GMP co-treated with PRKG1 protein] results in increased activity of ARHGEF17 protein] (PMID 23195829)
- [calyculin A co-treated with Okadaic Acid] inhibits the reaction [the compound inhibits the reaction [[8-((4-chlorophenyl)thio)cyclic-3',5'-GMP co-treated with PRKG1 protein] results in increased activity of ARHGEF17 protein]] (PMID 23195829)

Compound: 2-methyl-1-((4-methyl-5-isoquinolinyl)sulfonyl)homopiperazine (MeSH C459092)
